Organism: Pelotomaculum thermopropionicum (strain DSM 13744 / JCM 10971 / SI)

Sub-pathway: chorismate from D-erythrose 4-phosphate and phosphoenolpyruvate
Step 2 of 7: 3-dehydroquinate synthase, gene aroB (PTH_1132), UniProt A5D374, EC 4.2.3.4
  7-phospho-2-dehydro-3-deoxy-D-arabino-heptonate = 3-dehydroquinate + phosphate [RHEA:21968]
  Cofactors: Co(2+), Zn(2+), NAD(+)
  Location: Cytoplasm
  Function: Catalyzes the conversion of 3-deoxy-D-arabino-heptulosonate 7-phosphate (DAHP) to dehydroquinate (DHQ).
  Evidence for the pathway: by sequence model
Step 3 of 7: 3-dehydroquinate dehydratase, gene aroQ (PTH_1160), UniProt A5D337, EC 4.2.1.10
  3-dehydroquinate = 3-dehydroshikimate + H2O [RHEA:21096]
  Evidence for the pathway: by sequence model
Step 5 of 7: Shikimate kinase, gene aroK (PTH_1131), UniProt A5D373, EC 2.7.1.71
  shikimate + ATP = 3-phosphoshikimate + ADP + H(+) [RHEA:13121]
  Cofactors: Mg(2+)
  Location: Cytoplasm
  Evidence for the pathway: by sequence model
Step 6 of 7: 3-phosphoshikimate 1-carboxyvinyltransferase, gene aroA (PTH_1620), UniProt A5D1R9, EC 2.5.1.19
  3-phosphoshikimate + phosphoenolpyruvate => 5-O-(1-carboxyvinyl)-3-phosphoshikimate + phosphate [RHEA:21256]
  Location: Cytoplasm
  Evidence for the pathway: by sequence model
Step 7 of 7: Chorismate synthase, gene aroC (PTH_1130), UniProt A5D372, EC 4.2.3.5
  5-O-(1-carboxyvinyl)-3-phosphoshikimate = chorismate + phosphate [RHEA:21020]
  Cofactors: FMNH2
  Function: Catalyzes the anti-1,4-elimination of the C-3 phosphate and the C-6 proR hydrogen from 5-enolpyruvylshikimate-3-phosphate (EPSP) to yield chorismate, which is the branch point compound that serves as the starting substrate for the three terminal pathways of aromatic amino acid biosynthesis. This reaction introduces a second double bond into the aromatic ring system.
  Evidence for the pathway: by sequence model

Pathway: chorismate biosynthesis (metabolic intermediate biosynthesis) in Pelotomaculum thermopropionicum (strain DSM 13744 / JCM 10971 / SI).
